# erf2

Organism: Schizosaccharomyces pombe
Source: Gene Ontology annotations (PomBase)

Targets (2):
- ras1 (SPAC17H9.09c), GTPase Ras1: target of protein-cysteine S-palmitoyltransferase activity, mutant phenotype, during or as part of mitotic cell cycle, PMID 23843742; target of protein-cysteine S-palmitoyltransferase activity, mutant phenotype, during or as part of meiotic cell cycle, PMID 23843742
- rho3 (SPAC23C4.08), Rho family GTPase Rho3: target of protein-cysteine S-palmitoyltransferase activity, mutant phenotype, during or as part of meiotic cell cycle, PMID 23843742

Regulator gene: SPBC3H7.09, palmitoyltransferase Erf2
